MNXR180206: UDPglucose:coniferyl-alcohol 4'-beta-D-glucosyltransferase

Reaction: UDP + 4-Hydroxycinnamyl alcohol 4-D-glucoside = UDP-alpha-D-glucose + coumaryl-alcohol
Not balanced or not checked.
Compounds:
- UDP (MNXM1102128; chebi:58223), C9H11N2O12P2, charge -3, SMILES O=C1C=CN([C@@H]2O[C@H](COP(=O)([O-])OP(=O)([O-])[O-])[C@@H](O)[C@H]2O)C(=O)N1
- 4-Hydroxycinnamyl alcohol 4-D-glucoside (MNXM1370794; keggC:C05855), C15H20O7, charge 0, SMILES OC/C=C/C1=CC=C(O[C@@H]2O[C@H](CO)[C@@H](O)[C@H](O)[C@H]2O)C=C1
- UDP-alpha-D-glucose (MNXM1364019; chebi:58885), C15H22N2O17P2, charge -2, SMILES O=C1C=CN([C@@H]2O[C@H](COP(=O)([O-])OP(=O)([O-])O[C@H]3O[C@H](CO)[C@@H](O)[C@H](O)[C@H]3O)[C@@H](O)[C@H]2O)C(=O)N1
- coumaryl-alcohol (MNXM506996; seedM:cpd29952)
EC numbers: 2.4.1.111 (coniferyl-alcohol glucosyltransferase)

The same reaction in each source database:
- ModelSEED rxn32709 (UDPglucose:coniferyl-alcohol 4'-beta-D-glucosyltransferase; rxn788_c): UDP-glucose + coumaryl-alcohol = UDP + p-Coumaryl alcohol 4-O-glucoside
